(R)-Nicotine (cpd16501) in ModelSEED biochemistry

formula C10H15N2, charge 1, mass 162.0; SMILES C[NH+]1CCC[C@@H]1c1cccnc1; InChIKey SNICXCGAKADSCV-SNVBAGLBSA-O

Synonyms: (2R)-1-methyl-2-(pyridin-3-yl)pyrrolidinium; 2'-beta-H-Nicotine; D-Nicotine

KEGG C16386; MetaCyc R-NICOTINE; ChEBI 79008

Consumed in:
- H2O + A + (R)-Nicotine <=> (S)-6-Hydroxynicotine + AH2 (rxn15375, EC 1.5.99.4)
- H2O + A + (R)-Nicotine <=> (R)-6-Hydroxynicotine + AH2 (rxn15709, EC 1.5.99.4)
- H2O + (R)-Nicotine + Acceptor <=> (R)-6-Hydroxynicotine + Donor-H2 (rxn20669, EC 1.5.99.4)
- S-Adenosyl-L-methionine + (R)-Nicotine <=> S-Adenosyl-homocysteine + N-methylnicotinium ion (rxn47472)
- H2O + (R)-Nicotine + Sulfur-Acceptors <=> 2 H+ + (R)-6-Hydroxynicotine + Donor-H2 (rxn51535)